Possible Homo sapiens genes, matched automatically to the figure's text: TLR4, RIPK1, RIPK3, TBK1, IRF3, MLKL

Caption: RIPK1 and RIPK3 kinases engage the IFN-I pathway downstream of the adapter protein TRIF.
Paper: Kinase activities of RIPK1 and RIPK3 can direct IFNβ synthesis induced by lipopolysaccharide. Danish Saleh, et al. J Immunol. ;198(11):4435-4447. PMC5471631, Figure 8
Pathway figure: RIPK1 and RIPK3 kinases engage the IFN-I pathway downstream of the adapter protein TRIF
